Pathway: protein lipoylation via exogenous pathway
Organism: Saccharomyces cerevisiae (strain YJM789) (Baker's yeast)

Class: Protein modification

Sub-pathway: protein N(6)-(lipoyl)lysine from lipoate
Step 1 of 2: Putative lipoate-protein ligase A, gene AIM22, UniProt A6ZPT1, EC 6.3.1.20
  L-lysyl-[lipoyl-carrier protein] + (R)-lipoate + ATP = N(6)-[(R)-lipoyl]-L-lysyl-[lipoyl-carrier protein] + AMP + diphosphate + H(+) [RHEA:49288]
  Function: Catalyzes both the ATP-dependent activation of exogenously supplied lipoate to lipoyl-AMP and the transfer of the activated lipoyl onto the lipoyl domains of lipoate-dependent enzymes.
Step 2 of 2: Putative lipoate-protein ligase A, gene AIM22, UniProt A6ZPT1, EC 6.3.1.20
  L-lysyl-[lipoyl-carrier protein] + (R)-lipoate + ATP = N(6)-[(R)-lipoyl]-L-lysyl-[lipoyl-carrier protein] + AMP + diphosphate + H(+) [RHEA:49288]
  Function: Catalyzes both the ATP-dependent activation of exogenously supplied lipoate to lipoyl-AMP and the transfer of the activated lipoyl onto the lipoyl domains of lipoate-dependent enzymes.
